Causal activity model. Organism: Danio rerio.

1. activity of yap1 [mutant phenotype: PMID 42207799]
   is causally upstream of or within skeletal system morphogenesis [mutant phenotype: PMID 42207799]

Gene products: yap1

Model: Skeletal morphogenesis enabled by yap1 Drer